EC 4.1.2.67: 2-dehydro-3,6-dideoxy-6-sulfo-D-galactonate aldolase

Other names: 3-deoxy-2-ketosulfogalactonate aldolase
Class: Lyases (EC 4.-.-.-) > Carbon-carbon lyases (EC 4.1.-.-) > Aldehyde-lyases (EC 4.1.2.-)
Reaction catalysed:
- 2-dehydro-3,6-dideoxy-6-sulfo-D-galactonate = (2S)-3-sulfolactaldehyde + pyruvate
Rhea reactions: 2-dehydro-3,6-dideoxy-6-sulfo-D-galactonate = (2S)-3-sulfolactaldehyde + pyruvate (RHEA:86355)
Comments:
- This enzyme, characterized from the bacterium Paracoccus wurundjeri strain Merri, participates in a sulfofucose degradation pathway.
- cf. EC 4.1.2.58.
Cofactors recorded on its proteins: Mg(2+) (1)
Pathways recorded on its proteins:
- Carbohydrate degradation (1)

Swiss-Prot proteins (1 in 1 organisms):
- Paracoccus wurundjeri: sfcE (P0DY87)
